Immunomodulatory and anti-inflammatory therapeutic potential of gingerols and their nanoformulations
Immunomodulatory and anti-inflammatory therapeutic potential of gingerols and their nanoformulations. Çiğdem Yücel, et al. Front Pharmacol. 2022;13:902551. PMC9483099, F2

Biosynthetic pathway for 6-gingerol.
